A lipid-related gene of Rattus norvegicus (LIPID MAPS Proteome Database).

Summary: plays a role in peroxisome biogenesis and assembly [RGD, Feb 2006]
KEGG pathways: Peroxisome
GO function: ATP binding (IEA); ATPase activity, coupled (IEA)
GO process: peroxisome organization (IMP); protein import into peroxisome matrix, translocation (IEA); protein stabilization (IEA)
GO component: cytosol (IEA); peroxisomal membrane (IDA)
Domains: AAA+ ATPase domain; ATPase, AAA-type, conserved site; ATPase, AAA-type, core; P-loop containing nucleoside triphosphate hydrolase

Together, these records describe Pex6, peroxisomal biogenesis factor 6 (Rattus norvegicus).